Organism: Homo sapiens
Source: HTRIdb
Content: experimentally verified transcription factor binding to human genes, grouped by technique and paper

Chromatin Immunoprecipitation, PMID 15652157 (1):
SLC19A1

Chromatin Immunoprecipitation, PMID 15778453 (1):
CYP3A4

Chromatin Immunoprecipitation, PMID 16563127 (1):
- LDLR (low density lipoprotein receptor)

Chromatin Immunoprecipitation, PMID 16818736 (1):
- CXCL8 (C-X-C motif chemokine ligand 8)

Chromatin Immunoprecipitation, PMID 18182446 (1):
CYP19A1

Chromatin Immunoprecipitation, PMID 18555208 (1):
FMO3

Chromatin Immunoprecipitation, PMID 18583320 (1):
STAR

Chromatin Immunoprecipitation, PMID 18684932 (1):
- CRP (C-reactive protein)

Chromatin Immunoprecipitation, PMID 18840095 (1):
ASNS

Chromatin Immunoprecipitation, PMID 18852215 (1):
- HSD17B8 (hydroxysteroid 17-beta dehydrogenase 8)

Chromatin Immunoprecipitation, PMID 19248099 (1):
- MMP13 (matrix metallopeptidase 13)

Chromatin Immunoprecipitation, PMID 19523687 (1):
- TNFRSF1A (TNF receptor superfamily member 1A)

Chromatin Immunoprecipitation, PMID 20225273 (1):
TNFSF11

Chromatin Immunoprecipitation, PMID 20690902 (1):
- GFER (growth factor, augmenter of liver regeneration)

Electrophoretic Mobility Shift Assay, PMID 10855690 (1):
- CSH2 (chorionic somatomammotropin hormone 2)

Electrophoretic Mobility Shift Assay, PMID 10956548 (1):
PTGS2

Electrophoretic Mobility Shift Assay, PMID 12496392 (1):
- FASLG (Fas ligand)

Electrophoretic Mobility Shift Assay, PMID 12571239 (1):
ALOX5AP

Electrophoretic Mobility Shift Assay, PMID 16864713 (1):
CCL1

Electrophoretic Mobility Shift Assay, PMID 18367585 (1):
MT-CO2

Electrophoretic Mobility Shift Assay, PMID 18682532 (1):
DUSP1

Electrophoretic Mobility Shift Assay, PMID 19043455 (1):
- BCL2L1 (BCL2 like 1)

Electrophoretic Mobility Shift Assay, PMID 7876106 (1):
- TNFAIP6 (TNF alpha induced protein 6)

Electrophoretic Mobility Shift Assay, PMID 9706399 (1):
- S100A9 (S100 calcium binding protein A9)

Transcription factor: CEBPB (CCAAT enhancer binding protein beta)
